Kinetic measurements of one enzymatic reaction
Armoracia rusticana: peroxidase (EC 1.11.1.7). Source: Differential substrate behaviour of phenol and aniline derivatives during oxidation by horseradish peroxidase: kinetic evidence for a two-step mechanism (PMID 15158733).
  forward direction; rate law Ping Pong Uni-Uni Bi-Bi; pH 7; Km(H2O2) 7e-05 ± 7.79e-06 M, rate const. 2640 ± 470 s^-1, kcat 1190 ± 89 s^-1, concentration(unknown compound) 4e-10 to 1e-09 M, Km(4-Ethylphenol) 0.00145 ± 0.00016 M, rate const. 8.2e+05 ± 6.6e+04 M^-1 s^-1

Reaction: H2O2 + 2 4-Ethylphenol <-> 2 H2O + 2 4-Ethylphenoxy radical (SABIO-RK)